Ligand: lenvatinib
Type: synthetic organic, approved drug

Targets:
fms related receptor tyrosine kinase 4 [FLT4] (inhibitor, inhibition; pIC50 8.3; human; PMID 23098265)
kinase insert domain receptor [KDR] (inhibitor, inhibition; pIC50 8.4; human; PMID 23098265)